N-Acetyl-D-galactosaminyl-(N-acetylneuraminyl)-D-galactosyl-D-glucosylceramide + H2O <=> GA2 + N-Acetylneuraminate
KEGG reaction R04634

## Equation
N-Acetyl-D-galactosaminyl-(N-acetylneuraminyl)-D-galactosyl-D-glucosylceramide + H2O <=> GA2 + N-Acetylneuraminate

## Compounds
  H2O (C00001, H2O)
  N-Acetylneuraminate (C00270, C11H19NO9)
  N-Acetyl-D-galactosaminyl-(N-acetylneuraminyl)-D-galactosyl-D-glucosylceramide (C04884, C50H86N3O26R)
  GA2 (C06135, C39H69N2O18R)

## Substrate-product pairs
  N-Acetylneuraminate / N-Acetyl-D-galactosaminyl-(N-acetylneuraminyl)-D-galactosyl-D-glucosylceramide (RC00028)
  N-Acetyl-D-galactosaminyl-(N-acetylneuraminyl)-D-galactosyl-D-glucosylceramide / GA2 (RC00077)

## Enzymes
  exo-alpha-sialidase (EC 3.2.1.18)

## Comment
  Same as: R06012
